Organism: Mesembryanthemum crystallinum (Common ice plant) (Cryophytum crystallinum)

Sub-pathway: pyruvate from D-glyceraldehyde 3-phosphate
Step 1 of 5: Glyceraldehyde-3-phosphate dehydrogenase, cytosolic, gene GAPC, UniProt P17878, EC 1.2.1.12
  D-glyceraldehyde 3-phosphate + phosphate + NAD(+) = (2R)-3-phospho-glyceroyl phosphate + NADH + H(+) [RHEA:10300]
  Location: Cytoplasm
Step 3 of 5: 2,3-bisphosphoglycerate-independent phosphoglycerate mutase, gene PGM1, UniProt Q42908, EC 5.4.2.12
  (2R)-2-phosphoglycerate = (2R)-3-phosphoglycerate [RHEA:15901]
  Cofactors: Mn(2+)
  Location: Cytoplasm
  Function: Catalyzes the interconversion of 2-phosphoglycerate and 3-phosphoglycerate.
Step 4 of 5: Enolase, gene PGH1, UniProt Q43130, EC 4.2.1.11
  (2R)-2-phosphoglycerate = phosphoenolpyruvate + H2O [RHEA:10164]
  Cofactors: Mg(2+)
  Location: Cytoplasm

Pathway: glycolysis (carbohydrate degradation) in Mesembryanthemum crystallinum (Common ice plant) (Cryophytum crystallinum).
